delta-Cadinene
KEGG compound C06394
Also called: (+)-delta-Cadinene

[Properties]
* Formula: C15H24
* Exact mass: 204.1878
* Mol weight: 204.35

[Reactions]
* trans,trans-Farnesyl diphosphate <=> delta-Cadinene + Diphosphate (R02311, EC 4.2.3.13)
* 2 delta-Cadinene <=> Gossypol (R08371)

[Pathways]
* Sesquiterpenoid and triterpenoid biosynthesis (map00909)
* Biosynthesis of terpenoids and steroids (map01062)
* Metabolic pathways (map01100)
* Biosynthesis of secondary metabolites (map01110)

[Classification]
* Lipids > PR  Prenol lipids > PR01 Isoprenoids > PR0103 C15 isoprenoids (sesquiterpenes) > PR010333 Cadinane sesquiterpenoids
* Phytochemical compounds > Terpenoids > Sesquiterpenoids (C15) > Cadinanes
* Secondary metabolites in pathway maps [br08011.html] > Biosynthetic pathways and modules of secondary metabolites

[Cross-references]
* CAS: 483-76-1
* PubChem: 8630
* LIPIDMAPS: LMPR0103330001
* KNApSAcK: C00007636
* NIKKAJI: J12.841D
